Reaction: UTP:N-acetyl-alpha-D-galactosamine-1-phosphate uridylyltransferase
KEGG reaction R10183

Equation
UTP + N-Acetyl-alpha-D-galactosamine 1-phosphate <=> Diphosphate + UDP-N-acetyl-D-galactosamine

Compounds
* Diphosphate (C00013, H4P2O7)
* UTP (C00075, C9H15N2O15P3)
* UDP-N-acetyl-D-galactosamine (C00203, C17H27N3O17P2)
* N-Acetyl-alpha-D-galactosamine 1-phosphate (C18060, C8H16NO9P)

Substrate-product pairs
* UDP-N-acetyl-D-galactosamine / N-Acetyl-alpha-D-galactosamine 1-phosphate (RC00002)

Pathways
* Amino sugar and nucleotide sugar metabolism (map00520)
* Metabolic pathways (map01100)
* Biosynthesis of nucleotide sugars (map01250)

Modules
* UDP-GalNAc biosynthesis, Fru-6P => UDP-GalNAc (M01002)

Enzymes
* UDP-N-acetylgalactosamine diphosphorylase (EC 2.7.7.83)

Orthologs
* UDP-N-acetylglucosamine/UDP-N-acetylgalactosamine diphosphorylase (UAP1, K00972): human UAP1, UAP1L1; budding yeast QRI1; Arabidopsis GlcNAc1pUT1, GlcNAc1pUT2
* UDP-N-acetylglucosamine diphosphorylase / glucose-1-phosphate thymidylyltransferase / UDP-N-acetylgalactosamine diphosphorylase / glucosamine-1-phosphate N-acetyltransferase / galactosamine-1-phosphate N-acetyltransferase (K23144)

Cross-references
* RHEA: 34366
